MNXR171938: reaction in the MetaNetX namespace

Reaction: (11Z)-eicosenoate (MNXM1107952) + NH4(+) (MNXM729302) = (11Z)-eicosenamide (MNXM748319) + H2O (WATER)
Mass and charge balanced.

The same reaction in each source database:
- Rhea 63120: (11Z)-eicosenamide + H2O = (11Z)-eicosenoate + NH4(+)
